Bromobenzene-2,3-oxide
KEGG compound C14840
Also called: Bromobenzene-2,3-epoxide

[Properties]
- Formula: C6H5BrO
- Exact mass: 171.9524
- Mol weight: 173.01

[Reactions]
- Bromobenzene + NADPH + Oxygen + H+ <=> Bromobenzene-2,3-oxide + NADP+ + H2O (R07068, EC 1.14.14.-)
- Bromobenzene-2,3-oxide + Glutathione <=> 2,3-Dihydro-2-S-glutathionyl-3-hydroxy bromobenzene (R07070, EC 2.5.1.18)
- Bromobenzene-2,3-oxide + H2O <=> Bromobenzene-2,3-dihydrodiol (R07072, EC 3.3.2.9)
- Bromobenzene-2,3-oxide <=> 2-Bromophenol (R07074)

[Pathways]
- Metabolism of xenobiotics by cytochrome P450 (map00980)

[Cross-references]
- CAS: 71942-12-6
- PubChem: 17395838
- NIKKAJI: J2.790.485H
